Organism: Homo sapiens
Category: Drug Action

Compounds and other labels in the diagram
Thenalidine

Pathway: Thenalidine Drug Metabolism Action Pathway (SMP0143914, PW145582)